Uncharacterized protein YIL083C (CAB2, YIL083C, UniProt P40506)

Organism: Saccharomyces cerevisiae S288C
EC: 6.3.2.5
General function: Coenzyme transport and metabolism

Reactions:
D-4'-Phosphopantothenate + Cytidine triphosphate + L-Cysteine => Cytidine monophosphate + Pyrophosphate + hydron + 4-Phosphopantothenoylcysteine
4-Phosphopantothenoylcysteine + hydron => Carbon dioxide + 4'-phosphopantetheine

Pathways:
Pantothenate and CoA biosynthesis (PW002463); beta-Alanine metabolism (PW002381); Pantothenate and CoA biosynthesis (ec00770); beta-Alanine metabolism (ec00410)

Metabolites:
L-Cysteine; Pyrophosphate; D-4'-Phosphopantothenate; Cytidine triphosphate; 4-Phosphopantothenoylcysteine; Cytidine monophosphate; hydron; Carbon dioxide; 4'-phosphopantetheine

References:
PMID 9169870, PMID 14562106